Pathway figure: mTOR: A Potential New Target in Nonalcoholic Fatty Liver Disease
Paper: mTOR: A Potential New Target in Nonalcoholic Fatty Liver Disease. Jiayao Feng, et al. Int J Mol Sci. 2022 Aug;23(16):9196. PMC9409235, F2
Candidate Homo sapiens genes, from OCR of the figure and alias matching: TG, IRS1, FOXO1, DNMT3A, PTEN, CRTC2, SQLE, FASN, TFE3, SCAP, FLCN
Candidate Mus musculus genes, from OCR of the figure and alias matching: Tg, Irs1, Foxo1, Dnmt3a, Pten, Crtc2, H20, Sqle, Acc, Fasn, Tfe3, Scap, Flcn

Caption: mTOR affects NAFLD through lipid metabolism (SREBPs), insulin resistance (Lipin1, Foxo1), and oxidative stress (PIG3, p53, JNK). (a). Excessive amounts of triglycerides stored in fat enter the liver as FFAs. Excessive triglyceride levels activate the feedback regulation of mTORC1 to block FFA-induced mitochondrial OS and the PIG3-p53-JNK-OS recycling pathway in the liver. mTORC1 can also regulate the effects of OS, mediated by NF-κB and PTEN. (b). FFAs activate Lipin1 and Foxo1 through mTORC1, thereby affecting DAG and PKC levels to influence hepatic IR. (c). mTORC1 can regulate SREBP-1 and SREBP-2 levels after activation by CRTC2 and can phosphorylate Lipin1, which affects insulin levels. Furthermore, mTORC1 can indirectly affect DNL-related gene levels by directly regulating the nSREBP gene via Akt. mTORC1 also directly suppresses DNL-related genes and thus exhibits feedback regulation of triglyceride synthesis. mTOR can affect triglyceride synthesis, liver lipid accumulation, liver gluconeogenesis, hepatitis, and fibrosis via the above three processes in NAFLD.
